Betaine biosynthesis via choline pathway in Vibrio parahaemolyticus serotype O3:K6 (strain RIMD 2210633)

Class: Amine and polyamine biosynthesis

Regulator: HTH-type transcriptional regulator BetI, gene betI (VPA1114), UniProt Q87H51
  Function: Repressor involved in the biosynthesis of the osmoprotectant glycine betaine. It represses transcription of the choline transporter BetT and the genes of BetAB involved in the synthesis of glycine betaine (By similarity).

Sub-pathway: betaine from betaine aldehyde
Step 1 of 1: Betaine aldehyde dehydrogenase, gene betB (VPA1113), UniProt Q87H52, EC 1.2.1.8
  betaine aldehyde + NAD(+) + H2O => glycine betaine + NADH + 2 H(+) [RHEA:15305]
  Cofactors: K(+)
  Function: Involved in the biosynthesis of the osmoprotectant glycine betaine. Catalyzes the irreversible oxidation of betaine aldehyde to the corresponding acid.
  Evidence for the pathway: by sequence model
